SynGO synapse annotation of Blos1
Organism: Drosophila melanogaster
Type: Gene Ontology causal activity model
Rationale: Fig3A-D: Blos1 contributes to the stability of pallidin in NMJ. Fig 6B: Under conditions of high extracellular calcium, NMJs were stimulated at 10 Hz for 10 min to deplete the synaptic vesicle pool, then recovery of the pool was measured for an additional 10 min, taking a test pulse every 5 s. Following an initial rapid depletion typically observed in the initial seconds of stimulation, wild-type synapses largely maintained synaptic vesicle release for the duration of the stimulus, ending at ~80% of the starting EPSP amplitude and rapidly recovering to above 90% of prestimulus amplitudes. In contrast, the stimulation protocol revealed a more rapid rundown of the synaptic vesicle pool in Blos1 mutants, Blos1 mutants failed to fully replenish the depleted synaptic vesicle pool over the course of the next 10 min of recovery following high-frequency stimulation. This indicated that Blos1 might be required presynaptically to maintain the rapidly recycling synaptic vesicle pool. From this, one can infer that Blos1 is involved in replenishing depleted synaptic vesicles during and following high levels of activity.. Experimental description: The w1118 strain was used as the wild-type control and blos1ex2 (Cheli et al., 2010) was used as Blos1 KO.

Annotated activities:
1. activity of Blos1 [PMID 28317021]
   part of: regulation of synaptic vesicle cycle (occurs in neuromuscular junction) [PMID 28317021]

Gene products: Blos1